Relations of Homo sapiens ADRB1 in Comparative Toxicogenomics Database, through Pathway Commons
This database curates links between chemicals and genes. Its gene-to-gene pairs are inferred by rule, often only because both genes are linked to the same chemical, so the cited papers may not show a direct effect.

ADRB1 catalyses a step that precedes the step catalysed by CGA [PMID 11562432, 12761341, 14502278, 14730417, 15060759, 17200720 and 3 more]; CGB3 [PMID 11562432, 12761341, 14502278, 14730417, 15060759, 17200720 and 3 more]; CGB5 [PMID 11562432, 12761341, 14502278, 14730417, 15060759, 17200720 and 3 more]; CGB8 [PMID 11562432, 12761341, 14502278, 14730417, 15060759, 17200720 and 3 more]; LHB [PMID 11562432, 12761341, 14502278, 14730417, 15060759, 17200720 and 3 more].
ADRB1 changes the state of ARRB2 [PMID 11562432, 12761341, 14502278, 14730417, 15060759, 17200720 and 3 more]; CARM1 [PMID 11562432, 12761341, 14502278, 14730417, 15060759, 17200720 and 3 more]; DISC1 [PMID 11562432, 12761341, 14502278, 14730417, 15060759, 16293762 and 3 more]; EGFR; ESR1 [PMID 11562432, 12761341, 14502278, 14730417, 15060759, 17200720 and 3 more]; GLP1R [PMID 11562432, 12761341, 14502278, 14730417, 15060759, 17200720 and 3 more]; GRK2 [PMID 11562432, 12761341, 14502278, 14730417, 15060759, 17200720 and 3 more]; HRH2 [PMID 11562432, 12761341, 14502278, 14730417, 15060759, 17200720 and 2 more]; INHBA [PMID 11562432, 12761341, 14502278, 14730417, 15060759, 17200720 and 3 more]; MAPK1 [PMID 17003101]; MAPK3 [PMID 17003101]; PDE4B [PMID 11562432, 12761341, 14502278, 14730417, 15060759, 16293762 and 3 more]; PRL [PMID 11562432, 12761341, 14502278, 14730417, 15060759, 17200720 and 3 more]; PTK2 [PMID 11562432, 12761341, 12826277, 14502278, 14730417, 15060759 and 3 more]; RAP1B [PMID 11562432, 12761341, 14502278, 14730417, 15060759, 17200720 and 3 more]; TFF1 [PMID 11562432, 12761341, 14502278, 14730417, 15060759, 17200720 and 3 more].
ADRB1 controls expression of PTGS2 [PMID 17003101].
ADRB1 controls production of 3',5'-cyclic AMP [PMID 11562432, 12761341, 14502278, 14730417, 15060759, 17200720 and 2 more].
ADRB1 has its expression controlled by EGF [PMID 24758408]; NOG [PMID 27188386].
ADRB1 has its state changed by CALY [PMID 8096834, 14730417, 30753204]; CHRNA7 [PMID 8096834, 14730417, 17498763]; CYP2D6 [PMID 1312942, 8203557, 9055195, 9593075, 10372227, 11562432 and 17 more]; NPPB [PMID 8096834, 10344530, 14730417, 16333235, 17200720, 20339970]; SLC22A3 [PMID 8096834, 14730417, 17920670, 20858707]; SLC29A4 [PMID 8096834, 14730417, 20858707]; SMOX [PMID 20885010, 23707493]; VDR [PMID 8096834, 10344530, 14730417, 17200720, 27450565].
ADRB1 is affected by (-)-demecolcine [PMID 23649840]; (R)-adrenaline [PMID 8096834, 14730417]; (R)-noradrenaline [PMID 8096834, 14730417, 17200720]; (S)-timolol (anhydrous) [PMID 15060759]; 1-(propan-2-ylamino)-3-(2-prop-2-enoxyphenoxy)-2-propanol [PMID 15060759]; 17beta-estradiol [PMID 16202921, 24758408, 31614463]; 3-isobutyl-1-methyl-7H-xanthine [PMID 19419905]; CGP 12177 [PMID 12761341, 14730417]; CGP 52608 [PMID 28238834]; ICI 118551 [PMID 14730417]; N,N-diethyl-m-toluamide [PMID 27091632]; Nadolol [PMID 15060759]; Nicotine [PMID 17369603]; Octopamine [PMID 10344530]; PP2 [PMID 18787115]; Resveratrol [PMID 23557933]; Salmeterol xinafoate [PMID 14730417]; Vincristine [PMID 23649840]; Xamoterol; acebutolol [PMID 12761341]; albuterol [PMID 8096834, 14730417]; alprenolol [PMID 11815381, 12761341, 14730417, 15060759, 18787115]; amiodarone [PMID 1653643]; aristolochic acid A [PMID 33212167]; asbestos [PMID 22398240].
ADRB1 is affected by atenolol [PMID 1389726, 2773903, 6103674, 7955102, 11815381, 12761341 and 3 more]; befunolol; benzo[a]pyrene [PMID 27901495]; betaxolol; bisoprolol [PMID 1389726, 11815381, 12535855, 14730417, 15060759]; bisphenol A [PMID 31601247]; bupranolol [PMID 2565296, 15060759]; cadmium atom [PMID 21694771]; carteolol; carvedilol [PMID 2462161, 2570461, 2825170, 3025863, 11815381, 12106601 and 6 more]; colforsin daropate hydrochloride [PMID 19419905]; cyanopindolol(1+); dichloromethane [PMID 30503853]; dobutamine [PMID 8096834, 18787115]; dorsomorphin [PMID 27188386]; doxorubicin [PMID 15353854, 29803840]; fenoterol [PMID 14730417]; fipronil [PMID 27091632]; formaldehyde [PMID 23649840]; formoterol fumarate [PMID 14730417]; hexane [PMID 30503853]; iodocyanopindolol; isoprenaline [PMID 8096834, 12761341, 14730417, 18787115]; labetalol [PMID 2567112, 12761341]; methotrexate [PMID 24449571].
ADRB1 is affected by methyl methanesulfonate [PMID 23649840]; metoprolol [PMID 1389726, 9431853, 11815381, 12954926, 14730417, 15060759]; nebivolol [PMID 2462161, 12535855]; nickel atom [PMID 24768652, 25583101]; phenylmercury acetate [PMID 27188386]; pindolol [PMID 2175014, 11815381, 12761341, 14730417, 15060759]; propafenone; propanal [PMID 26079696]; propranolol [PMID 11815381, 12761341, 14730417, 15060759, 17200720, 18787115]; putrescine; sotalol [PMID 15060759]; spermidine; spermine; sulforaphane [PMID 31838189]; sunitinib [PMID 31533062]; terbutaline [PMID 8096834, 14730417]; trichostatin A [PMID 15901671, 24935251]; tyrphostin AG 1478 [PMID 18787115]; valproic acid [PMID 15901671, 23179753, 24935251, 25979313, 28001369, 29154799]; vortioxetine; zinc oxide [PMID 27185063].
ADRB1 is in a complex with ADRB2; ARRB1; ARRB2; RORA.